atp6ap2 (ZFIN:ZDB-GENE-040426-1960)
GO-CAM causal activity model. Organism: Danio rerio.

Annotated activities:
- atp6ap2 acts causally upstream of or within intrahepatic bile duct development [mutant phenotype: PMID 22465374]